Candidate Homo sapiens genes, from OCR of the figure and alias matching: AFA1, ATG7, ATG3, ATG5, ATG12

Caption: Schematic depicting an overview of the autophagy pathway and mechanisms used to manipulate autophagy. Activation of autophagy occurs upon the inhibition of the mammalian target of rapamycin (mTORC1) in response to cell stress signals, such as low nutrient supply and genotoxic stress. Autophagy activation can be achieved by mTORC1 inhibition by rapamycin or receptor tyrosine kinase (RTK) inhibition. This initiates a cascade of ATG protein complexes, beginning with the activation of the ULK1 and PI3KC3-C1 complexes and phagophore formation. PI3KC3-C1 activity can be chemically inhibited by 3-methyladenine (3-MA). Elongation and closure of the phagophore results in autophagosome maturation and requires core ATG proteins, including ATG3, ATG4, ATG7, ATG5, ATG12 and ATG16L1, that can be genetically targeted to impede this maturation step. The final stage of the pathway involves the fusion of autophagosomes with lysosomes forming autolysosomes and resulting in the degradation of the cellular cargo by lysosomal hydrolases. The degradation products (including amino acids, fatty acids and sugars) are recycled and can be used to supply cellular metabolic needs. Chloroquine (CQ), hydroxychloroquine (HCQ) and bafilomycin A1 (BafA1) are chemical inhibitors of lysosomal acidification that consequently block autophagic flux and lead to the accumulation of autophagosomes in cells.
Paper: The impact of autophagy during the development and survival of glioblastoma. Joanne E. Simpson, et al. Open Biol. 2020 Sep;10(9):200184. PMC7536068, F1
Pathway figure: Schematic depicting an overview of the autophagy pathway and mechanisms used to manipulate autophagy
